RNAi Suppression of Arogenate Dehydratase1 Reveals That Phenylalanine Is Synthesized Predominantly via the Arogenate Pathway in Petunia Petals.
RNAi Suppression of Arogenate Dehydratase1 Reveals That Phenylalanine Is Synthesized Predominantly via the Arogenate Pathway in Petunia Petals. Hiroshi Maeda, et al. Plant Cell. 2010 Mar;22(3):832-849. PMC2861463, Figure 7

Effects of ADT1 RNAi Suppression on Phenylpropanoid/Benzenoid Compounds, Aromatic Amino Acids, and the Shikimate Pathway Intermediates.Schematic representation of the shikimate and Phe biosynthetic pathways and benzenoid/phenylpropanoid network in petunia petals. Metabolite levels (blue background) and volatile emission (pink background with three vertical arrows) are shown in nmol/gFW and nmol/gFW/h, respectively. Black, gray, and white bars indicate the control and transgenic lines B and C, respectively. Data are means ± se (n = at least 5 biological replicates). N.D., not detectable (<0.5 nmol/gFW). * P < 0.01 by Student's t test of transgenics relative to control. ADH, arogenate dehydrogenase; CHA, chorismate; E4P, erythrose 4-phosphate; PEP, phosphoenolpyruvate.
